neo-lambda-carratetraose (cpd23886) in ModelSEED biochemistry

formula C24H36O39S6, charge -6, mass 1146.0; SMILES O=S(=O)([O-])OC[C@H]1O[C@H](O[C@H]2[C@@H](O)[C@@H](CO)O[C@@H](O[C@@H]3[C@H](O)[C@@H](OS(=O)(=O)[O-])[C@@H](O[C@H]4[C@@H](O)[C@@H](CO)O[C@@H](O)[C@@H]4OS(=O)(=O)[O-])O[C@@H]3COS(=O)(=O)[O-])[C@@H]2OS(=O)(=O)[O-])[C@H](OS(=O)(=O)[O-])[C@@H](O)[C@H]1O; InChIKey SYQAURQZRLJKJT-JYOYXRFGSA-H

MetaCyc CPD-13451

Formed in:
- H2O + Lambda-Carrageenan <=> neo-lambda-carratetraose + neo-lambda-carrahexaose (rxn17940, EC 3.2.1.162)
- H2O [inside] + ATP [inside] + neo-lambda-carratetraose [outside] => ADP [inside] + Phosphate [inside] + H+ [inside] + neo-lambda-carratetraose [inside] (rxn18540, EC 3.6.3.18)
- H2O + neo-lambda-carrahexaose <=> neo-lambda-carratetraose + neo-lambda-carrabiose (rxn22896, EC 3.2.1.162)